Complex: Actin-related protein 2/3 complex
Organism: Schizosaccharomyces pombe 972h-
Complex Portal accession: CPX-2474
Also called: Arp 2/3 complex
Assembly: Heteroheptamer

Assembles branched actin networks capable of generating protrusive force and resisting mechanical deformation by stimulating new filament growth from the side of existing actin filaments associated with regions of the plasma membrane. Purified Arp2/3 complex is inactive but stimulates rapid actin polymerization in the presence of activator proteins, the most potent type being the VCA (Verprolin, cofilin, acidic) domain-containing Wiskott-Aldrich syndrome protein (WASP) family members. The Arp2/3 complex appears to bind VCA and an existing actin filament in a cooperative manner. Upon activation, arp2 and act2 move into the side-by-side arrangement of consecutive actin subunits along the short pitch helical axis of an actin filament, mimicking a filamentous actin dimer and creating a template for new filament assembly. The process appears to be ATP-dependent.

Gene Ontology: Arp2/3 complex-mediated actin nucleation (GO:0034314); actin cytoskeleton (GO:0015629); actin binding (GO:0003779); ATP binding (GO:0005524); Arp2/3 protein complex (GO:0005885)

Components:
- arc2 (Actin-related protein 2/3 complex subunit 2, UniProt O14241), 1 copy
- act2 (Actin-related protein 3, UniProt P32390), 1 copy
- arc1 (Actin-related protein 2/3 complex subunit 1, UniProt P78774), 1 copy
- arc5 (Actin-related protein 2/3 complex subunit 5, UniProt Q10316), 1 copy
- arc4 (Actin-related protein 2/3 complex subunit 4, UniProt Q92352), 1 copy
- arp2 (Actin-related protein 2, UniProt Q9UUJ1), 1 copy
- arc3 (Actin-related protein 2/3 complex subunit 3, UniProt Q9Y7J4), 1 copy

PDB structures: 6W18, 3dwl
EMDB maps: EMD-21503
Evidence: physical interaction evidence used in manual assertion (ECO:0000353); intact:EBI-6254300
References: PMID 32839613, PMID 16087707